cytochrome P450 family 117 subfamily A
KEGG ortholog K21118
Symbol: CYP117A
